Automatic matches of the figure's words to Homo sapiens gene names (unchecked): LPL, TGFBR1, SMAD2, ATF3, SMAD3, SMAD4
Automatic matches of the figure's words to Mus musculus gene names (unchecked): Lpl, Tgfbr2, Tgfbr1, Smad2, Atf3, Smad3, Smad4

Caption: Lipolysis release TGF-β1 and activate phosphorylation of Smad2 and translocation of Smad4 to nucleus. TG-β1 also activate non-Smad signaling pathways ATF3-JNK transcription factor networks. Both Smad and ATF3 further induced pro-inflammatory cytokines and apoptosis which can be inhibited by TGF-β receptor inhibitor, ALK.
Paper: TGRL Lipolysis Products Induce Stress Protein ATF3 via the TGF-β Receptor Pathway in Human Aortic Endothelial Cells. Larissa Eiselein, et al. PLoS One. 2015;10(12):e0145523. PMC4699200, F9
Pathway figure: TGRL Lipolysis Products Induce Stress Protein ATF3 via the TGFB Receptor Pathway in Human Aortic Endothelial Cells
